# pyruvic oxime dioxygenase
KEGG ortholog K29131
Symbol: pod
EC: 1.13.12.25
